Compound: N1-Amidinostreptamine 6-phosphate
KEGG compound C11351
Also called: 1D-1-Guanidino-3-amino-1,3-dideoxy-scyllo-inositol 6-phosphate

Properties:
  Formula: C7H17N4O7P
  Exact mass: 300.0835
  Mol weight: 300.21

Reactions:
  N1-Amidinostreptamine 6-phosphate + L-Arginine <=> Streptidine 6-phosphate + L-Ornithine (R05547)
  ATP + 1D-1-Guanidino-3-amino-1,3-dideoxy-scyllo-inositol <=> ADP + N1-Amidinostreptamine 6-phosphate (R08844, EC 2.7.1.-)

Pathways:
  Streptomycin biosynthesis (map00521)
  Biosynthesis of secondary metabolites (map01110)

Cross-references:
  PubChem: 13526
  ChEBI: 28399
  NIKKAJI: J2.754.651J
